Candidate Homo sapiens genes, from OCR of the figure and alias matching: HGF, CDH5, MACC1, TWIST1, GC
Candidate Mus musculus genes, from OCR of the figure and alias matching: Hgf, Cdh5, Macc1, Twist1, Gc

Caption: Increased MACC1 expression in gastric cancer (GC) activates the HGF-c-Met axis, which promotes nuclear translocation of MACC1. This leads to nuclear expression upregulation of TWIST1/2, which facilitates VM by increasing the expression of VEGFR2 and VE-cadherin, decreasing the expression of E-cadherin. Then VM promotes GC cell growth and metastasis. ↑: activation, ┴: inhibition.
Paper: Metastasis-associated in colon cancer-1 promotes vasculogenic mimicry in gastric cancer by upregulating TWIST1/2. Lin Wang, et al. Oncotarget. 2015 May 10;6(13):11492-11506. PMC4484471, F8
Pathway figure: Metastasis-associated in colon cancer-1 promotes vasculogenic mimicry in gastric cancer by upregulating TWIST1/2
